Regulated entity: GRHL2
Type: protein
Organism: Homo sapiens
Identifier: Q6ISB3
Protein name: Grainyhead-like protein 2 homolog

Curated causal relations that act on it:
ZEB1 (Zinc finger E-box-binding homeobox 1) represses the expression of GRHL2 by transcriptional regulation (indirect).
  Evidence (PMID 23814079; Homo sapiens, breast cancer cell): we could further demonstrate that expression of GRHL2 is directly suppressed by the transcription factor zinc finger enhancer-binding protein 1 (ZEB1), which in turn is a direct target for repression by GRHL2, suggesting that the EMT transcription factors GRHL2 and ZEB1 form a double negative regulatory feedback loop in breast cancer cells.